CLL-induced Rho GTPase signaling defects in T cells that suppress LFA-1 activation signaling and migration and how this is reversible with lenalidomide
Chronic lymphocytic leukemia cells induce defective LFA-1–directed T-cell motility by altering Rho GTPase signaling that is reversible with lenalidomide. Alan G. Ramsay, et al. Blood. 2013 Apr 4;121(14):2704-2714. PMC3617635, Figure 6

Schematic representation of CLL-induced Rho GTPase signaling defects in T cells that suppress LFA-1 activation signaling and migration and how this is reversible with lenalidomide. Direct contact of CLL cells with T cells (immunosuppressive signaling) downregulates RhoA and Rac1 (positive regulators of LFA-1 activation, green) and potentiates Cdc42 activity (negatively regulates LFA-1 activation, blue) in T cells inducing an important signaling block that negatively regulates LFA-1 activity. This attenuated LFA-1 activating signaling model is supported by reduced expression and trafficking of Rap1 at the LFA-1–expressing membrane in CLL T cells. PIP5KC (phosphatidylinositol-4-phosphate 5-kinase type I γ) and PtdIns(4,5)P2 (phosphatidylinositol-4,5-bisphosphate) are critical for LFA-1 affinity modulation downstream of RhoA and Rac. Diminished Rho GTPase activity and cytoskeletal signaling would suppress subsequent outside-in signaling and LFA-1–mediated adhesion and migration on the CD54 ligand. The ability of lenalidomide (red) to restore normal T-cell Rho GTPase activity and LFA-1 activation provides, for the first time, an important molecular definition of its mechanism of action. Cereblon expression is required for this immunomodulatory activity of lenalidomide. Dotted lines indicate that it is yet to be determined if lenalidomide activates Rho GTPases directly or indirectly via the cereblon pathway. These results indicate that lenalidomide represents a powerful immunotherapy to rescue global T-cell motility defects in cancer patients.

Possible Homo sapiens genes, matched automatically to the figure's text: ICAM1, RHOA, RAC1, CDC42
